MNXR193155: reaction in the MetaNetX namespace

Reaction: 3-oxochol-4-en-24-oyl-CoA (MNXM10109) + diphosphate (MNXM11) + H(+) (MNXM1) + AMP (MNXM728294) = (R)-4-((8S,9S,10R,13R,14S,17R)-10,13-dimethyl-3-oxo-2,3,6,7,8,9,10,11,12,13,14,15,16,17-tetradecahydro-1H-cyclopenta[a]phenanthren-17-yl)pentanoic acid (MNXM28791) + ATP (MNXM3) + CoA (MNXM727276)
Mass and charge balanced.
Compounds:
- 3-oxochol-4-en-24-oyl-CoA (MNXM10109; chebi:86412), C45H66N7O18P3S, charge -4, SMILES C[C@H](CCC(=O)SCCNC(=O)CCNC(=O)[C@H](O)C(C)(C)COP(=O)([O-])OP(=O)([O-])OC[C@H]1O[C@@H](N2C=NC3=C2N=CN=C3N)[C@H](O)[C@@H]1OP(=O)([O-])[O-])[C@H]1CC[C@H]2[C@@H]3CCC4=CC(=O)CC[C@]4(C)[C@H]3CC[C@]12C
- diphosphate (MNXM11; chebi:33019), HO7P2, charge -3, SMILES [H]OP(=O)([O-])OP(=O)([O-])[O-]
- H(+) (MNXM1; mnx:PROTON), H, charge 1, SMILES [H+]
- AMP (MNXM728294; chebi:456215), C10H12N5O7P, charge -2, SMILES NC1=NC=NC2=C1N=CN2[C@@H]1O[C@H](COP(=O)([O-])[O-])[C@@H](O)[C@H]1O
- (R)-4-((8S,9S,10R,13R,14S,17R)-10,13-dimethyl-3-oxo-2,3,6,7,8,9,10,11,12,13,14,15,16,17-tetradecahydro-1H-cyclopenta[a]phenanthren-17-yl)pentanoic acid (MNXM28791; chebi:176827), C24H36O3, charge 0, SMILES C[C@H](CCC(=O)O)[C@H]1CC[C@H]2[C@@H]3CCC4=CC(=O)CC[C@]4(C)[C@H]3CC[C@]12C
- ATP (MNXM3; chebi:30616), C10H12N5O13P3, charge -4, SMILES NC1=NC=NC2=C1N=CN2[C@@H]1O[C@H](COP(=O)([O-])OP(=O)([O-])OP(=O)([O-])[O-])[C@@H](O)[C@H]1O
- CoA (MNXM727276; chebi:57287), C21H32N7O16P3S, charge -4, SMILES CC(C)(COP(=O)([O-])OP(=O)([O-])OC[C@H]1O[C@@H](N2C=NC3=C2N=CN=C3N)[C@H](O)[C@@H]1OP(=O)([O-])[O-])[C@@H](O)C(=O)NCCC(=O)NCCS
EC numbers: 6.2.1

The same reaction in each source database:
- MetaCyc RXN-21471: 3-oxochol-4-en-24-oate + ATP + coenzyme A => 3-oxochol-4-en-24-oyl-CoA + AMP + diphosphate
